Organism: Xylella fastidiosa (strain Temecula1 / ATCC 700964)

Sub-pathway: sn-glycerol 3-phosphate from glycerol
Step 1 of 1: Glycerol kinase, gene glpK (PD_1304), UniProt Q87BZ2, EC 2.7.1.30
  glycerol + ATP = sn-glycerol 3-phosphate + ADP + H(+) [RHEA:21644]
  Regulation: Inhibited by fructose 1,6-bisphosphate (FBP).
  Evidence for the pathway: by sequence model

Pathway: glycerol degradation via glycerol kinase pathway (polyol metabolism) in Xylella fastidiosa (strain Temecula1 / ATCC 700964).
